Coumestrol
Danio rerio, Comparative Toxicogenomics Database, MeSH D003375

Interactions in context:
- Coumestrol inhibits the reaction [Dihydrotestosterone binds to SHBG protein] (PMID 18725242)
